Purine degradation pathway induced by fructose
Cerebral Fructose Metabolism as a Potential Mechanism Driving Alzheimer’s Disease. Richard J. Johnson, et al. Front Aging Neurosci. 2020;12:560865. PMC7516162, F1

Purine degradation pathway induced by fructose. Fructose can come from the diet or be endogenously produced by the polyol pathway. In turn, the metabolism of fructose by fructokinase C (KHK-C) can lead to ATP consumption, with intracellular phosphate depletion, resulting in activation of AMP deaminase (AMPD) that eventually leads to the production of uric acid. Key: green color shows the sources of fructose, the blue color the caloric pathway of fructose metabolism, and the red color the pathway involving nucleotide degradation that activates the survival pathway.
